GFI1B (Homo sapiens): relations recorded in Comparative Toxicogenomics Database
Gene-to-gene relations here were derived automatically, often by joining two papers through a shared chemical. They need not mean that one gene acts on the other.

GFI1B is affected by Aflatoxin B2 alpha [PMID 30157460]; CGP 52608 [PMID 28238834]; Zinc deficiency [PMID 18356318]; aflatoxin B1 [PMID 27153756]; all-trans-retinoic acid [PMID 33167477]; benzo[a]pyrene [PMID 27901495, 30157460]; gold molecular entity [PMID 34973136]; pomalidomide [PMID 15292067]; titanium dioxide [PMID 34973136].
GFI1B is in a complex with RORA.